Anti-HCC effect of HEG via modulation of gut microbiota and its metabolite Equol through the gut-liver axis
Modulation of gut microbiota and its metabolite Equol by Huaier granule suppresses hepatocellular carcinoma via the gut-liver axis. Xuejiao Wei, et al. NPJ Biofilms Microbiomes. 2026;12(NA). PMC12946347, F8

HEG exerted its anti-HCC effects by modulating the composition of the gut microbiota, which subsequently repaired the intestinal barrier, enhanced colonic immunity, and improved the immune microenvironment of HCC by inhibiting the MAPK signaling pathway. By integrating 16S rRNA sequencing with metabolomics data, alongside literature mining and in vitro validation, Equol was identified as a key differential metabolite through which HEG suppressed HCC via gut microbiota regulation. Equol was essential for the anti-HCC effects of HEG. Equol ameliorated the immune microenvironment by inhibiting the MAPK signaling pathway, while concurrently inhibited the growth of HCC cells by inducing the G0/G1 phase blockade through suppression of Cyclin E1-CDK2/Rb signaling pathway

Candidate Homo sapiens genes, from OCR of the figure and alias matching: TEC, CD4, CCL2, CCNE1, CDK2
Candidate Mus musculus genes, from OCR of the figure and alias matching: 16S, Tec, Cd4, Ccl2, Ccne1, Cdk2
